Pathway figure: Model of cytokinin regulation by the shoot branching network
Paper: Feedback Regulation of Xylem Cytokinin Content Is Conserved in Pea and Arabidopsis. Eloise Foo, et al. Plant Physiol. 2007 Mar;143(3):1418-1428. PMC1820905, F7

Caption: Model of cytokinin regulation by the shoot branching network. Similar models are presented by and , and reviewed by and . New data presented here are incorporated in this model together with the findings of . 1, Synthesis of a mobile branching inhibitor (SMS) in the rootstock and shoot is dependent on RMS1/MAX4 and RMS5/MAX3. 2, SMS perception/transduction is dependent on RMS4/MAX2; phenotypic grafting evidence shows that this F-box protein acts predominantly in the shoot and is required for SMS action. 3, Outputs of the RMS4/MAX2 signal transduction pathway include separate inhibition of bud outgrowth and repression of RMS2; suppression of bud formation or branching does not prevent activation of the feedback signal (). 4, RMS2 affects long-distance feedback and exhibits graft-transmissible action (). 5, The long-distance feedback signal activates SMS synthesis in shoot and roots; RMS1 and RMS5 expression is minimal in rms2 mutants. 6, The feedback signal also represses xylem cytokinin from the roots; all rms mutants except rms2 have low xylem cytokinin. 7, It is possible that X-CK directly stimulates bud outgrowth (). 8, Shoot cytokinin stimulates bud outgrowth; direct addition of cytokinin to buds generally causes increased growth. 9, Decapitation activates IPT and enhances local shoot cytokinin content. 10, Decapitation also reduces SMS by suppressing RMS1 and RMS5 gene expression and increases X-CK independently of RMS2 action (). 11, Total shoot cytokinin levels in intact plants are maintained by an unknown homeostatic system ( and ). Solid arrows are interpretations based on direct evidence; broken arrows are tentative or poorly understood relationships. [See online article for color version of this figure.]
